1,1-bis(3'-indolyl)-1-(4-trifluoromethylphenyl)methane
organism not stated, Comparative Toxicogenomics Database, MeSH C492909

Interactions in context:
- [1,1-bis(3'-indolyl)-1-(4-trifluoromethylphenyl)methane binds to and results in increased activity of PPARG protein] inhibits the reaction [[manganese chloride co-treated with IFNG protein co-treated with TNF protein] results in increased expression of BAX protein] (PMID 18041089)
- [1,1-bis(3'-indolyl)-1-(4-trifluoromethylphenyl)methane binds to and results in increased activity of PPARG protein] inhibits the reaction [[manganese chloride co-treated with TNF protein co-treated with IFNG protein] promotes the reaction [NCOR2 protein binds to NOS2 enhancer]] (PMID 18041089)
- [1,1-bis(3'-indolyl)-1-(4-trifluoromethylphenyl)methane binds to and results in increased activity of PPARG protein] inhibits the reaction [[manganese chloride co-treated with TNF protein co-treated with IFNG protein] promotes the reaction [RELA protein binds to NOS2 promoter]] (PMID 18041089)
- [1,1-bis(3'-indolyl)-1-(4-trifluoromethylphenyl)methane binds to and results in increased activity of PPARG protein] inhibits the reaction [[manganese chloride co-treated with TNF protein co-treated with IFNG protein] results in increased expression of NOS2 mRNA] (PMID 18041089)
- [1,1-bis(3'-indolyl)-1-(4-trifluoromethylphenyl)methane binds to and results in increased activity of PPARG protein] inhibits the reaction [[manganese chloride co-treated with TNF protein co-treated with IFNG protein] results in increased expression of NOS2 protein] (PMID 18041089)
- [1,1-bis(3'-indolyl)-1-(4-trifluoromethylphenyl)methane binds to and results in increased activity of PPARG protein] inhibits the reaction [manganese chloride promotes the reaction [[IFNG protein co-treated with TNF protein] results in increased chemical synthesis of Nitric Oxide]] (PMID 18041089)
- [1,1-bis(3'-indolyl)-1-(4-trifluoromethylphenyl)methane binds to and results in increased activity of PPARG protein] results in decreased susceptibility to [manganese chloride co-treated with IFNG protein co-treated with TNF protein] (PMID 18041089)
- 1,1-bis(3'-indolyl)-1-(4-trifluoromethylphenyl)methane binds to and results in increased activity of PPARG protein (PMID 18041089)
